Pathway: N(7)-methylguanine-tRNA biosynthesis
Organism: Lachnoclostridium phytofermentans (strain ATCC 700394 / DSM 18823 / ISDg) (Clostridium phytofermentans)

Class: tRNA modification

Member: tRNA (guanine-N(7)-)-methyltransferase, gene trmB (Cphy_3917), UniProt A9KLV5, EC 2.1.1.33
  guanosine(46) in tRNA + S-adenosyl-L-methionine = N(7)-methylguanosine(46) in tRNA + S-adenosyl-L-homocysteine [RHEA:42708]
  Function: Catalyzes the formation of N(7)-methylguanine at position 46 (m7G46) in tRNA.
  Evidence for the pathway: by sequence model
